Cd93 (MGI:MGI:106664)
GO-CAM causal activity model. Organism: Mus musculus.

Other statements:
- Cd93 (located in cell surface) [PMID 9324354]
- Cd93 (located in cytoplasmic vesicle) [PMID 11465094]
- Cd93 (located in plasma membrane) [PMID 11465094]